Pseudoautosomal region 1
Organism: Homo sapiens
Source: HGNC, mainclass

Members (16):
AKAP17A, ASMT, ASMTL, CD99, CRLF2, CSF2RA, DHRSX, GTPBP6, IL3RA, P2RY8, PLCXD1, PPP2R3B, SHOX, SLC25A6, XG, ZBED1